Ortholog: mesogenin 1
KEGG ortholog K09077
Symbol: MSGN1

## Functional classification
* KEGG Orthology (KO) > Brite Hierarchies > Protein families: genetic information processing > Transcription factors
* Transcription factors > Eukaryotic type > Basic helix-loop-helix (bHLH) > Tal/Twist/Atonal/Hen, Mesp

## Genes in model organisms
* Homo sapiens (human): MSGN1
* Mus musculus (house mouse): Msgn1
* Rattus norvegicus (rat): Msgn1
* Danio rerio (zebrafish): msgn1

## References
* Yoon JK et al. The bHLH class protein pMesogenin1 can specify paraxial mesoderm phenotypes. Dev Biol 222:376-91 (2000) PMID:10837126
